clothianidin
Aphis gossypii, Comparative Toxicogenomics Database, MeSH C480342

Effects on cell and tissue processes:
- [spirotetramat results in decreased response to insecticide] which results in decreased susceptibility to clothianidin, in Tissues (PMID 28456311)
